Relations of Homo sapiens iodide in HumanCyc, through Pathway Commons
The pairs below are inferred automatically from reactions and complexes. Any citations are for those, not for the pair itself.

iodide is produced from 3,5-diiodo-L-tyrosinate(1-) [PMID 16910871].
iodide is used to produce 3,5-diiodo-L-tyrosinate(1-) [PMID 67547]; 3-iodo-L-tyrosine zwitterion; diiodine [PMID 1722671].
iodide reacts with 3-iodo-L-tyrosine zwitterion; L-tyrosine zwitterion [PMID 67547]; hydrogen peroxide [PMID 67547, 1722671, 3153466, 3475693].